Organism: Homo sapiens
Assembly: Heterotetramer

Components:
RBX1 (E3 ubiquitin-protein ligase RBX1, UniProt P62877), 1 copy
SKP1 (S-phase kinase-associated protein 1, UniProt P63208), 1 copy
CUL1 (Cullin-1, UniProt Q13616), 1 copy
FBXO44 (F-box only protein 44, UniProt Q9H4M3), 1 copy

EC: 2.3.2.32
PDB structures: 1LDJ
Evidence: biological system reconstruction evidence based on inference from background scientific knowledge used in manual assertion (ECO:0005547)
References: PMID 34445249, PMID 15520277, PMID 33008920

Complex: SCF E3 ubiquitin ligase complex, FBXO44 variant
Complex Portal accession: CPX-8003
Also called: SCF-FBXO44 complex; CRL1-FBXO44 complex; SCF-FBX44 complex

E3 ubiquitin ligase which catalyzes the transfer of ubiquitin from an E2 enzyme to a substrate bound to a substrate receptor by promoting the formation of an isopeptide bond between the Ub carboxy-terminus and specific lysine side chains on the substrate. SCF-FBXO44 target proteins include the negative regulator of G-protein signaling RGS2 (P41220).

Properties: The cullin protein (CUL1) acts as an assembly factor that provides a scaffold for assembly of a RING box-domain protein (RBX1), the adaptor protein (SKP1) and a substrate receptor. CUL1 consists of an N-terminal helical region that adopts a long stalk-like structure and binds the SKP1-F box protein, and a C-terminal globular domain that binds RBX1. CUL1 binds the SKP1-F box protein complex through the N-terminal portion of its first cullin repeat interacting with both SKP1 and the F-box motif

Gene Ontology: SCF-dependent proteasomal ubiquitin-dependent protein catabolic process (GO:0031146); ubiquitin binding (GO:0043130); ubiquitin protein ligase activity (GO:0061630); SCF ubiquitin ligase complex (GO:0019005)